Organism: Homo sapiens
Source: UniProt tissue, tissue

Members (65):
- ADAM17, AKIP1, ANGPTL5, ARL1, ASH2L, BBS9, BIRC7, CARD10, CCNI, CLDND1, CRADD, CRELD1, DNAH10, EDA, EGLN1, EMILIN1, EMILIN2, FGD1, FILIP1, FZD1, FZD4, FZD6, FZD7, GABRE, GPRC5A, HHIP, IFT74, ITSN2, KCNJ8, KIF1B, KLHL40, NDN, NEK4, NOD1, NRDC, NRG1, NUCB1, P3H2, PKD1L1, PKD2L1, POPDC1, PPP1R12B, RBM24, SAV1, SHROOM4, SLC45A1, SOX17, ST8SIA2, ST8SIA4, ST8SIA5
- STK3, SYNM, TCF4, TET1, TM7SF2, TMEM121B, TNFSF12, TRIM21, UFD1, USP16, VKORC1, WNT11, WNT2B, ZKSCAN4, ZNF195

Category: Adult heart